Reaction: tryptamine [side 1] = tryptamine [side 2]
Mass and charge balanced. Transport between compartments.
Compounds:
- tryptamine (MNXM806; chebi:57887), C10H13N2, charge 1, SMILES [NH3+]CCC1=CNC2=CC=CC=C12

The same reaction in each source database:
- BiGG: Tryptamine cytosol [model boundary] = Tryptamine cytosol [extracellular]
- ModelSEED: Tryptamine [inside] = Tryptamine [outside]
- VMH: Tryptamine [extracellular] => Tryptamine [periplasm]

Names: Exchange of Tryptamine; TR_met1157_c_r; TR_met1157_c_p; TR_met1157_c_m

Source identifiers: BiGG EX_trypta_e, ModelSEED rxn32033, ModelSEED rxn32036, ModelSEED rxn32039, VMH TRYPTAtex
MetaNetX MNXR180084
